cdc26 (ZFIN:ZDB-GENE-040822-18)
GO-CAM causal activity model. Organism: Danio rerio.

Annotated activities:
- cdc26 acts causally upstream of or within mitotic cell cycle [mutant phenotype: PMID 17141209]
- cdc26 has no recorded molecular function [no data found: GO_REF:0000015]
- cdc26 acts causally upstream of or within regulation of mitotic cell cycle [mutant phenotype: PMID 17141209]